Co-delivery of phagocytosis checkpoint and STING agonist by a Trojan horse nanocapsule for orthotopic glioma immunotherapy
Co-delivery of phagocytosis checkpoint and STING agonist by a Trojan horse nanocapsule for orthotopic glioma immunotherapy. Ying Zhou, et al. Theranostics. 2022;12(12):5488-5503. PMC9330518, S1

Schematic illustration of the NAcp@CD47 nanocapsule for dual delivery of anti-CD47 antibodies and STING agonists for GBM immunotherapy by repolarization of macrophages and promotion of phagocytosis. (A) The process of constructing the FAPá responsive prodrug nanocapsule: anti-CD47 antibodies and CDG are co-encapsulated in NAcp@CD47 using MPC, APM and FAP-α-responsive peptide crosslinker in situ polymerization nanocapsule. (B) The mechanism of NAcp@CD47 polarization of microglia and macrophages against GBM. After intravenous injection, NAcp@CD47 can be delivered to the CNS crossing the BBB mediated by MPC, release anti-CD47 antibodies and CDG after FAP-α enzymatic degradation in the GBM microenvironment to block the phagocytosis checkpoint CD47-SIRPα and promote the production of IFNs via the STING signaling pathway. Consequently, the reprogrammed microglia (or macrophages) enhances the phagocytosis of cancer cells. Similarly, IFNs facilitate increased infiltration of immune cells and increase immunogenicity to convert “cold” tumors into “hot” tumors.

Text mining of the figure suggests these Homo sapiens genes: ANPEP, STING1, FAP, CD47, IFNA1, IFNB1, TNF, SIRPA, MCL1, TAM, STIM1, CD8A, CD8B
